# PCNA-MSH2-MSH6 complex

Organism: Homo sapiens

## Subunits
DNA mismatch repair protein Msh2 (MSH2, UniProt P43246). Component of the post-replicative DNA mismatch repair system (MMR). Forms two different heterodimers: MutS alpha (MSH2-MSH6 heterodimer) and MutS beta (MSH2-MSH3 heterodimer) which binds to DNA mismatches thereby initiating DNA repair. When bound, heterodimers bend the DNA helix and shields approximately 20 base pairs. MutS alpha recognizes single base mismatches and dinucleotide insertion-deletion loops (IDL) in the DNA. MutS beta recognizes larger insertion-deletion loops up to 13 nucleotides long. After mismatch binding, MutS alpha or beta forms a ternary complex with the MutL alpha heterodimer, which is thought to be responsible for directing the downstream MMR events, including strand discrimination, excision, and resynthesis. ATP binding and hydrolysis play a pivotal role in mismatch repair functions. The ATPase activity associated with MutS alpha regulates binding similar to a molecular switch: mismatched DNA provokes ADP-->ATP exchange, resulting in a discernible conformational transition that converts MutS alpha into a sliding clamp capable of hydrolysis-independent diffusion along the DNA backbone. This transition is crucial for mismatch repair. MutS alpha may also play a role in DNA homologous recombination repair. In melanocytes may modulate both UV-B-induced cell cycle regulation and apoptosis.
DNA mismatch repair protein Msh6 (MSH6, UniProt P52701). Component of the post-replicative DNA mismatch repair system (MMR). Heterodimerizes with MSH2 to form MutS alpha, which binds to DNA mismatches thereby initiating DNA repair. When bound, MutS alpha bends the DNA helix and shields approximately 20 base pairs, and recognizes single base mismatches and dinucleotide insertion-deletion loops (IDL) in the DNA. After mismatch binding, forms a ternary complex with the MutL alpha heterodimer, which is thought to be responsible for directing the downstream MMR events, including strand discrimination, excision, and resynthesis. ATP binding and hydrolysis play a pivotal role in mismatch repair functions. The ATPase activity associated with MutS alpha regulates binding similar to a molecular switch: mismatched DNA provokes ADP-->ATP exchange, resulting in a discernible conformational transition that converts MutS alpha into a sliding clamp capable of hydrolysis-independent diffusion along the DNA backbone. This transition is crucial for mismatch repair. MutS alpha may also play a role in DNA homologous recombination repair. Recruited on chromatin in G1 and early S phase via its PWWP domain that specifically binds trimethylated 'Lys-36' of histone H3 (H3K36me3): early recruitment to chromatin to be replicated allowing a quick identification of mismatch repair to initiate the DNA mismatch repair reaction.
Proliferating cell nuclear antigen (PCNA, UniProt P12004)